Kinetic measurements of one enzymatic reaction
Thermoanaerobacterium thermosulfurigenes: cyclomaltodextrin glucanotransferase (EC 2.4.1.19), amyA (P26827). Source: Thermoanaerobacterium thermosulfurigenes cyclodextrin glycosyltransferase (PMID 12492486).
  forward direction; recombinant; pH 6, 60 °C; concentration(Starch) 0.025, concentration(unknown compound) 0.0002 mg/ml, kcat 375 ± 13 s^-1, Km(Starch) 0 to 0.2 mg/ml

Reaction: Starch <-> alpha-Cyclodextrin (SABIO-RK)
MetaNetX Reaction: MNXR132182